A KEGG ortholog group

[Functional classification]
- KEGG Orthology (KO) > Brite Hierarchies > Protein families: signaling and cellular processes > Transporters
- Transporters > Other transporters > Pores ion channels

Name of this ortholog: heme acquisition protein HasR
KEGG ortholog K16152
Symbol: hasR

[Genes in model organisms]
- Pseudomonas aeruginosa PAO1: hasR

[Cross-references]
- COG: COG1629
- TC: 1.B.14.7.1

[References]
- Letoffe S et al. Interactions of HasA, a bacterial haemophore, with haemoglobin and with its outer membrane receptor HasR. Mol Microbiol 33:546-55 (1999) doi:10.1046/j.1365-2958.1999.01499.x
- Cescau S et al. Heme acquisition by hemophores. Biometals 20:603-13 (2007) doi:10.1007/s10534-006-9050-y
- Ochsner UA et al. Genetics and regulation of two distinct haem-uptake systems, phu and has, in Pseudomonas aeruginosa. Microbiology 146 ( Pt 1):185-98 (2000) doi:10.1099/00221287-146-1-185
